Equation: UDP-alpha-D-apiose + apigenin 7-O-beta-D-glucoside = 7-O-(beta-D-apiofuranosyl-1,2-beta-D-glucosyl)-5,7,4'-trihydroxyflavone + UDP + H(+)
Left side:
- UDP-alpha-D-apiose [UDP-α-D-apiose(2−)]: CHEBI:73883; formula C14H20N2O16P2, charge -2; SMILES O=c1ccn([C@@H]2O[C@H](COP(=O)([O-])OP(=O)([O-])O[C@H]3OC[C@](O)(CO)[C@H]3O)[C@@H](O)[C@H]2O)c(=O)[nH]1
- apigenin 7-O-beta-D-glucoside [apigenin 7-O-β-D-glucoside(1−)]: CHEBI:77722; formula C21H19O10, charge -1; SMILES O=c1cc(-c2ccc(O)cc2)oc2cc(O[C@@H]3O[C@H](CO)[C@@H](O)[C@H](O)[C@H]3O)cc([O-])c12
Right side:
- 7-O-(beta-D-apiofuranosyl-1,2-beta-D-glucosyl)-5,7,4'-trihydroxyflavone [apiin(1−)]: CHEBI:77640; formula C26H27O14, charge -1; SMILES O=c1cc(O[C@@H]2O[C@H](CO)[C@@H](O)[C@H](O)[C@H]2O[C@@H]2OC[C@](O)(CO)[C@H]2O)cc2oc(-c3ccc(O)cc3)cc([O-])c1-2
- UDP [UDP(3−)]: CHEBI:58223; formula C9H11N2O12P2, charge -3; SMILES O=c1ccn([C@@H]2O[C@H](COP(=O)([O-])OP(=O)([O-])[O-])[C@@H](O)[C@H]2O)c(=O)[nH]1
- H(+) [hydron]: CHEBI:15378; formula H, charge 1; SMILES [H+]
Reaction SMILES (left to right): O=C1C=CN([C@@H]2O[C@H](COP(=O)([O-])OP(=O)([O-])O[C@H]3OC[C@](O)(CO)[C@H]3O)[C@@H](O)[C@H]2O)C(=O)N1.O=C1C=C(C2=CC=C(O)C=C2)OC2=C1C([O-])=CC(O[C@@H]1O[C@H](CO)[C@@H](O)[C@H](O)[C@H]1O)=C2>>O=C1C=C(O[C@@H]2O[C@H](CO)[C@@H](O)[C@H](O)[C@H]2O[C@@H]2OC[C@](O)(CO)[C@H]2O)C=C2OC(C3=CC=C(O)C=C3)=CC([O-])=C12.O=C1C=CN([C@@H]2O[C@H](COP(=O)([O-])OP(=O)([O-])[O-])[C@@H](O)[C@H]2O)C(=O)N1.[H+]
Status: approved, chemically balanced.

Literature: PMID:4650134

Enzyme classification: EC 2.4.2.25, flavone apiosyltransferase
Gene Ontology function: GO:0047892 flavone apiosyltransferase activity
Cross-references: MetaCyc FLAVONE-APIOSYLTRANSFERASE-RXN; KEGG R04526
Rhea entry RHEA:19153.
